Automatic matches of the figure's words to Homo sapiens gene names (unchecked): ALK, JAK2, JAK3, GRB2, GSK3B, FOS, MTOR, BAD

Caption: The ALK signaling pathway with its cross-talk with other pathways involved in the resistance to ALK-inhibitors. Adapted from Tabbo et al. ().
Paper: A Systemic Review of Resistance Mechanisms and Ongoing Clinical Trials in ALK-Rearranged Non-Small Cell Lung Cancer. Khashayar Esfahani, et al. Front Oncol. 2014;4:174. PMC4104550, F1
Pathway figure: ALK signaling pathway with its cross-talk with other pathways involved in the resistance to ALK-inhibitors
